Published model iPP668: Phospholipid Metabolism
Organism: an organism that the file does not name
2 reactions.
The model file names no subsystems; reactions are grouped by the subsystem or pathway that their identifiers have in BiGG, VMH, KEGG or MetaCyc, so a group may be only a fragment of its pathway.

1. 5 diphosphoinositol 1 2 3 4 6 pentakisphosphate synthase (PMI12346PS), EC 2.7.4.21
   atp + minohp => adp + ppmi12346p  (cytoplasm)

2. Diphosphoinositol 1 3 4 6 tetrakisphosphate synthase (PMI1346PS)
   atp + mi13456p => adp + ppmi1346p  (cytoplasm)